nitrite reductase (NO-forming)
KEGG ortholog K00368
Symbol: nirK
EC: 1.7.2.1

[Reactions catalysed]
  Nitric oxide + H2O + Ferricytochrome c <=> Nitrite + Ferrocytochrome c + H+ (R00783)
  Nitric oxide + H2O + Oxidized azurin <=> Nitrite + Reduced azurin + H+ (R00785)

[Pathways]
  Nitrogen metabolism (map00910)
  Metabolic pathways (map01100)
  Microbial metabolism in diverse environments (map01120)
  Nitrogen cycle (map01310)

[Modules]
  Denitrification, nitrate => nitrogen (M00529)
  Anammox, nitrite + ammonia => nitrogen (M00973)
  Nitrogen cycle (M01069)

[Functional classification]
  Enzymes > 1. Oxidoreductases > 1.7  Acting on other nitrogenous compounds as donors > 1.7.2  With a cytochrome as acceptor > 1.7.2.1  nitrite reductase (NO-forming)

[Cross-references]
  GO: 0016666

[References]
  Cantera JJ and Stein LY. Molecular diversity of nitrite reductase genes (nirK) in nitrifying bacteria. Environ Microbiol 9:765-76 (2007) doi:10.1111/j.1462-2920.2006.01198.x
